Possible Homo sapiens genes, matched automatically to the figure's text: FAS, FADD, CCNB1, CDK1

Caption: Proposed model for the impact of the active Cdk1/cyclin B1 complex on the extrinsic death pathway. During the cell cycle, Cdk1/cyclin B1 associates with procaspase-8. As cyclin B1 becomes abundant in G2, the active Cdk1/cyclin B1 complex phosphorylates Ser-387 on procaspase-8 at the centrosomes. This phosphorylation event inhibits the processing of procaspase-8, thus blocking its enzymatic activation and the downstream initiation of apoptotic signaling. This cellular barrier seems to protect mitotic cells against Fas-mediated apoptosis. The identification of Ser-387 phosphorylation of procaspase-8 in primary lymphocytes and breast tissues suggests both a physiological and a pathophysiological role for this process in vivo.
Paper: Cdk1/Cyclin B1 Controls Fas-Mediated Apoptosis by Regulating Caspase-8 Activity . Yves Matthess, et al. Mol Cell Biol. 2010 Dec;30(24):5726-5740. PMC3004266, F10
Pathway figure: Active Cdk1/cyclin B1 complex on the extrinsic death pathway
